Curated chemical-gene interactions, Comparative Toxicogenomics Database
Organism: Daphnia magna

The compound results in decreased expression of mRNA:
- ATP6V1D, BOP1, RPL3, TM9SF1, VTG1, VTG2 (PMID 20117838)

The compound results in increased expression of mRNA:
- ACE, GRIPAP1, LIP1, NLE1, USH1G (PMID 20117838)

Interactions in context:
- [the compound co-treated with pyrene] results in decreased expression of BOP1 mRNA (PMID 20117838)
- the compound inhibits the reaction [pyrene results in decreased expression of BRWD3 mRNA] (PMID 20117838)
- [the compound co-treated with pyrene] affects the expression of BTF3L4 mRNA (PMID 20117838)
- [the compound co-treated with pyrene] results in decreased expression of CCT6A mRNA (PMID 20117838)
- [the compound co-treated with pyrene] results in decreased expression of CHT10 mRNA (PMID 20117838)
- [the compound co-treated with pyrene] results in decreased expression of CHT5 mRNA (PMID 20117838)
- [the compound co-treated with pyrene] results in decreased expression of COX3 mRNA (PMID 20117838)
- pyrene inhibits the reaction [the compound results in increased expression of CPA2 mRNA] (PMID 20117838)
- [the compound co-treated with pyrene] results in decreased expression of DAP mRNA (PMID 20117838)
- [the compound co-treated with pyrene] results in decreased expression of ECD mRNA (PMID 20117838)
- [the compound co-treated with pyrene] results in decreased expression of LSM4 mRNA (PMID 20117838)
- [the compound co-treated with pyrene] affects the expression of NLE1 mRNA (PMID 20117838)
- [the compound co-treated with pyrene] results in decreased expression of ORC1 mRNA (PMID 20117838)
- [the compound co-treated with pyrene] results in decreased expression of OVCH2 mRNA (PMID 20117838)
- [the compound co-treated with pyrene] affects the expression of PCP mRNA (PMID 20117838)
- [the compound co-treated with pyrene] affects the expression of PDIA4 mRNA (PMID 20117838)
- [the compound co-treated with pyrene] results in decreased expression of RH4 mRNA (PMID 20117838)
- [the compound co-treated with pyrene] results in decreased expression of RNF8 mRNA (PMID 20117838)
- [the compound co-treated with pyrene] affects the expression of SESN1 mRNA (PMID 20117838)
- [the compound co-treated with pyrene] results in decreased expression of SMPD2 mRNA (PMID 20117838)
- [the compound co-treated with pyrene] results in decreased expression of SPZ6 mRNA (PMID 20117838)
- [the compound co-treated with pyrene] results in decreased expression of SYBL1 mRNA (PMID 20117838)
- [the compound co-treated with pyrene] results in decreased expression of TIMELESS mRNA (PMID 20117838)
- [the compound co-treated with pyrene] results in decreased expression of TUSC3 mRNA (PMID 20117838)
- [the compound co-treated with pyrene] results in decreased expression of TYMP mRNA (PMID 20117838)
- [the compound co-treated with pyrene] results in decreased expression of VTG1 mRNA (PMID 20117838)
- [the compound co-treated with pyrene] results in decreased expression of VTG2 mRNA (PMID 20117838)
- [the compound co-treated with pyrene] results in decreased expression of WDR18 mRNA (PMID 20117838)
- [the compound co-treated with pyrene] results in decreased expression of WDR3 mRNA (PMID 20117838)

Compound: fluoranthene (MeSH C007738)
